Zc3h8 (MGI:MGI:1930128)
GO-CAM causal activity model. Organism: Mus musculus.

Other statements:
- Zc3h8 (located in nucleus) [PMID 11318609]